Type: complex
Organism: Homo sapiens

Targets:
[this complex] up-regulates the activity of TSHR by binding. PMID 25905363

Regulator: TSH
Identifier: SIGNOR-C412
Members: CGA, TSHB